EC 1.14.18.10: plant 4,4-dimethylsterol C-4alpha-methyl-monooxygenase (BRENDA)
Reaction: + 2 ferrocytochrome b5 + + 2 H+ = + 2 ferricytochrome b5 +
Synonyms: 4,4-dimethyl 4-demethylase, 4,4-dimethyl-9beta,19-cyclopropylsterol-4alpha-methyl-oxidase, 4,4-dimethylsterol-4 -methyl-oxidase, 4,4-dimethylsterol-4alpha-methyl oxidase, 4,4-dimethylsterol-oxidase, 4alpha-methyl oxidase, 4alpha-methylsterole-4alpha-methyl oxidase, C4-sterol methyl oxidase, Erg25A, Erg25B, SMO, SMO1, SMO1-1, SMO1-2, SMO1-3, SMO2, sterol C-4 methyl oxidase, sterol methyl oxidase, sterol-4alpha-methyl oxidase, sterol-4alpha-methyl oxidase 1, sterol-4alpha-methyl-oxidase
MetaCyc pathways: 24-epi-campesterol, fucosterol, and clionasterol biosynthesis (diatoms); cholesterol biosynthesis (algae, late side-chain reductase); cholesterol biosynthesis (diatoms); phytosterol biosynthesis (plants)

Rahier, A.; Smith, M.; Taton, M. The role of cytochrome b5 in 4alpha-methyl-oxidation and C5(6) desaturation of plant sterol precursors (1997), Biochem. Biophys. Res. Commun., 236, 434-437.
Organisms: Zea mays
Protein: variety LG11
Substrates and products: not catalyzed by P-450 but cytochrome b5 is suggested to be electron donor, NADPH and 24-methylenecycloartanol or 24-ethylidenelophenol
Cofactors: NADPH
Inhibitors (-): cyanide; cytochrome c; IgG (polyclonal antibody raised against recombinant cytochrome b5, strongly inhibited of enzyme activity by low amounts of IgG, this results from IgG specific to cytochrome b5)
Localisation: microsome
Names used: 4,4-dimethylsterol-4alpha-methyl oxidase; 4alpha-methylsterole-4alpha-methyl oxidase

Darnet, S.; Rahier, A. Plant sterol biosynthesis: identification of two distinct families of sterol 4alpha-methyl oxidases (2004), Biochem. J., 378, 889-898.
Organisms: Arabidopsis thaliana, Nicotiana benthamiana, Nicotiana tabacum, Zea mays, Zea mays SMO1
Protein: SMO1-3 (F4JLZ6), SMO1-2 (Q1EC69), SMO1-1 (Q8L7W5) (SMO1-3 (F4JLZ6): isozyme SMO1-3; 2 distinct enzyme families exist with 3 and 2 isozymes belonging to them, respectively; SMO1-2 (Q1EC69): isozyme SMO1-2; 2 distinct enzyme families exist with 3 and 2 isozymes belonging to them, respectively; SMO1-1 (Q8L7W5): isozyme SMO1-1; 2 distinct enzyme families exist with 3 and 2 isozymes belonging to them, respectively) [Arabidopsis thaliana]; Q5J955 (isozyme SMO1; 2 isozymes SMO1 and SMO2) [Nicotiana benthamiana]; Q6YAU5 (isozyme SMO1; cv BY2, isozymes SMO1 and SMO2) [Nicotiana tabacum]; SMO1 [Zea mays, Zea mays SMO1]
Natural substrates and products: conversion of cycloartenol into functional phytosterol requires the removal of 2 methyl groups at C4 by the enzymic complex including the sterol 4alpha-methyl oxidase SMO [Zea mays, Arabidopsis thaliana, Nicotiana tabacum, Zea mays SMO1]; conversion of cycloartenol into functional phytosterol requires the removal of 2 methyl groups at C4 by the enzymic complex including the sterol 4alpha-methyl oxidase SMO, sterol spectrum in wild-type and transgenic gene-silenced plants, accumulation of 4alpha-methyl-DELTA7-sterols, overview [Nicotiana benthamiana]
Substrates and products: 3beta-hydroxy-4beta-methyl-5alpha-cholest-7-ene-4alpha-carbaldehyde + a ferricytochrome + H+ + O2 -> 3beta-hydroxy-4beta-methyl-5alpha-cholest-7-ene-4alpha-carboxylate + a ferrocytochrome + H2O (1c) [Arabidopsis thaliana]; 3beta-hydroxy-4beta-methyl-5alpha-cholest-7-ene-4alpha-carbaldehyde + a ferrocytochrome + O2 -> 3beta-hydroxy-4beta-methyl-5alpha-cholest-7-ene-4alpha-carboxylate + a ferricytochrome + H2O (step 3 of 3 of the overall reaction) [Zea mays, Arabidopsis thaliana, Nicotiana benthamiana, Nicotiana tabacum, Zea mays SMO1]; 4,4-dimethyl-5alpha-cholest-7-en-3beta-ol + a ferrocytochrome + 3 H+ + 3 O2 -> 3beta-hydroxy-4beta-methyl-5alpha-cholest-7-ene-4alpha-carboxylate + a ferricytochrome + 4 H2O (overall reaction) [Arabidopsis thaliana]; 4,4-dimethyl-5alpha-cholest-7-en-3beta-ol + a ferrocytochrome + H+ + O2 -> 4alpha-hydroxymethyl-4beta-methyl-5alpha-cholest-7-en-3beta-ol + a ferricytochrome + H2O (1a) [Arabidopsis thaliana]; 4,4-dimethyl-5alpha-cholest-7-en-3beta-ol + a ferrocytochrome + O2 -> 4beta-hydroxymethyl-4alpha-methyl-5alpha-cholest-7-en-3beta-ol + a ferricytochrome + H2O (step 1 of 3 of the overall reaction) [Zea mays, Arabidopsis thaliana, Nicotiana benthamiana, Nicotiana tabacum, Zea mays SMO1]; 4alpha-hydroxymethyl-4beta-methyl-5alpha-cholest-7-en-3beta-ol + reduced acceptor + H+ + O2 -> 3beta-hydroxy-4beta-methyl-5alpha-cholest-7-ene-4alpha-carbaldehyde + acceptor + 2 H2O (1b) [Arabidopsis thaliana]; 4beta-hydroxymethyl-4alpha-methyl-5alpha-cholest-7-en-3beta-ol + a ferrocytochrome + O2 -> 3beta-hydroxy-4beta-methyl-5alpha-cholest-7-ene-4alpha-carbaldehyde + a ferricytochrome + H2O (step 2 of 3 of the overall reaction) [Zea mays, Arabidopsis thaliana, Nicotiana benthamiana, Nicotiana tabacum, Zea mays SMO1]
Cofactors: NAD(P)H [Zea mays, Arabidopsis thaliana, Nicotiana benthamiana, Nicotiana tabacum]
Metals and ions: Iron (non-heme iron) [Zea mays, Arabidopsis thaliana, Nicotiana benthamiana, Nicotiana tabacum]
Variants: virus-iduced gene silencing approach for reduction of enzyme expression, sterol analysis of transgenic plants [Nicotiana benthamiana]
Subunits: enzyme possesses 3 His-rich motifs common for membrane-bound non-heme iron oxygenases [Zea mays, Arabidopsis thaliana, Nicotiana benthamiana, Nicotiana tabacum]
Cloning: DNA and amino acid sequence determination and analysis [Zea mays, Nicotiana tabacum]; DNA and amino acid sequence determination and analysis, expression in enzyme-lacking Saccharomyces cerevisiae strain erg25 [Arabidopsis thaliana]; DNA and amino acid sequence determination and analysis, in vitro transcription [Nicotiana benthamiana]
Names used: 4alpha-methyl oxidase [Zea mays, Arabidopsis thaliana, Nicotiana benthamiana, Nicotiana tabacum]; SMO1 [Zea mays, Nicotiana benthamiana, Nicotiana tabacum]; SMO1-1 [Arabidopsis thaliana]; SMO1-2 [Arabidopsis thaliana]; SMO1-3 [Arabidopsis thaliana]

Rahier, A. Dissecting the sterol C-4 demethylation process in higher plants. from structures and genes to catalytic mechanism (2011), Steroids, 76, 340-352.
Organisms: Arabidopsis thaliana
Substrates and products: the enzyme is unable to oxidize 4,4-dimethylzymosterol
Cofactors: cytochrome b5 (dependent on)
Inhibitors (-): not inhibited by stigmastan-3beta,5alpha,6alpha-triol
Localisation: membrane
Names used: 4,4-dimethyl-9beta,19-cyclopropylsterol-4alpha-methyl-oxidase; 4,4-dimethylsterol-4 -methyl-oxidase; SMO1; sterol methyl oxidase

Pascal, S.; Taton, M.; Rahier, A. Oxidative C4-demethylation of 24-methylene cycloartanol by a cyanide-sensitive enzymatic system from higher plant microsomes (1990), Biochem. Biophys. Res. Commun., 172, 98-106 .
Organisms: Zea mays
Natural substrates and products: 24-methylidenecycloartanol + NADPH + O2 + H+ -> cycloeucalenol + NADP+ + H2O (overall reaction)
Substrates and products: 24-methylidenecycloartanol + 2 ferrocytochrome b5 + O2 + 2 H+ -> 4alpha-(hydroxymethyl)-4beta,14alpha-dimethyl-9beta,19-cyclo-5alpha-ergost-24(241)-en-3beta-ol + 2 ferricytochrome B5 + H2O; 4alpha-(hydroxymethyl)-4beta,14alpha-dimethyl-9beta,19-cyclo-5alpha-ergost-24(241)-en-3beta-ol + 2 ferrocytochrome b5 + O2 + 2 H+ -> 4alpha-formyl-4beta,14alpha-dimethyl-9beta,19-cyclo-5alpha-ergost-24(241)-en-3beta-ol + 2 ferricytochrome b5 + H2O; cycloeucalenone + NADPH + O2 + H+ -> cycloeucalenol + NADP+ + H2O
Cofactors: NADPH (required)
Inhibitors (-): cyanide (5% residual activity at 0.05 mM); menadione (39% residual activity at 0.05 mM); not inhibited by CO (saturated), LAB 170250F, and tetcyclacis
IC50: 0.008 mM for cyanide (at pH 7.6 and 30°C)
Localisation: microsome
Names used: 4,4-dimethyl 4-demethylase

Darnet, S.; Bard, M.; Rahier, A. Functional identification of sterol-4alpha-methyl oxidase cDNAs from Arabidopsis thaliana by complementation of a yeast erg25 mutant lacking sterol-4alpha-methyl oxidation (2001), FEBS Lett., 508, 39-43 .
Organisms: Arabidopsis thaliana
Protein: SMO2-2 (Q8VWZ8), SMO2-1 (Q9ZW22)
Natural substrates and products: 24-methylidenecycloartanol + 6 ferrocytochrome b5 + 3 O2 + 6 H+ => 3beta-hydroxy-4beta,14alpha-dimethyl-9beta,19-cyclo-5alpha-ergost-24(241)-ene-4alpha-carboxylate + 6 ferricytochrome b5 + 4 H2O (overall reaction)
Cofactors: cytochrome b5; NADH (required)
Cloning: expressed in Saccharomyces cerevisiae erg25 mutant
Names used: SMO1 (isoform); SMO2 (isoform); sterol-4alpha-methyl oxidase

Zhang, J.; Li, X.; Lu, F.; Wang, S.; An, Y.; Su, X.; Li, X.; Ma, L.; Han, G. De novo sequencing and transcriptome analysis reveal key genes regulating steroid metabolism in leaves, roots, adventitious roots and calli of Periploca sepium Bunge (2017), Front. Plant Sci., 8, 594.
Organisms: Periploca sepium
Natural substrates and products: 24-methylidenecycloartanol + 6 ferrocytochrome b5 + 3 O2 + 6 H+ -> 3beta-hydroxy-4beta,14alpha-dimethyl-9beta,19-cyclo-5alpha-ergost-24(241)-ene-4alpha-carboxylate + 6 ferricytochrome b5 + 4 H2O (overall reaction)
Cofactors: cytochrome b5
Source tissue: callus; leaf; root; seedling
Names used: SMO1; sterol-4alpha-methyl oxidase 1

Pascal, S.; Taton, M.; Rahier, A. Plant sterol biosynthesis. Identification and characterization of two distinct microsomal oxidative enzymatic systems involved in sterol C4-demethylation (1993), J. Biol. Chem., 268, 11639-11654 .
Organisms: Zea mays
Natural substrates and products: 24-methylidenecycloartanol + 6 ferrocytochrome b5 + 3 O2 + 6 H+ -> 3beta-hydroxy-4beta,14alpha-dimethyl-9beta,19-cyclo-5alpha-ergost-24(241)-ene-4alpha-carboxylate + 6 ferricytochrome b5 + 4 H2O (overall reaction)
Substrates and products: 24(25)-dihydrocycloartenol + NAD(P)H + H+ -> ? (30% activity compared to 24-methylidenecycloartanol); 24-methylidenecycloartanol + NAD(P)H + O2 + H+ -> 4alpha-hydroxymethyl-4beta,14alpha-dimethyl-5alpha-ergosta-9beta,19-cyclo-24(241)-en-3beta-ol + NAD(P)+ + H2O (100% activity); 24zeta-methylcycloartanol + NAD(P)H + H+ -> ? (43% activity compared to 24-methylidenecycloartanol); cyclolaudenol + NAD(P)H + H+ -> ? (56% activity compared to 24-methylidenecycloartanol); no activity with cyclobranol, cycloartenol, 24-methylenelanosterol, lanosterol, 24(25)-dihydrolanosterol, parkeol, 4,4-dimethyl-7,22-ergostadienol, beta-amyrine, 4alpha,14alpha,dimethyl-5alpha-cholesta-7-en-3beta-ol, obtusifoliol, 24zeta(241)-dihydroobtusifoliol, 29-norlanosterol, 24(25)-dihydro-29-norlanosterol, 4alpha-dimethyl-5alpha-cholestanol, 4alpha,14alpha,24zeta-trimethyl-5alpha-cholesta-9(11)-en-3beta-ol, and 4beta-24zeta(241)-dihydrocycloeucalenol
Cofactors: NADH (required); NADPH (required)
Inhibitors (-): cyanide; cytochrome c; menadione (39% residual activity at 0.05 mM); not inhibited by N3-, CO (saturated), LAB 170250F, and tetcyclacis; orthophenanthroline (44% residual activity at 1 mM)
IC50: 0.01 mM for cyanide (using 24-methylenecycloartanol as substrate, at 30°C, pH not specified in the publication); 0.03 mM for cytochrome c (using 24-methylenecycloartanol as substrate, at 30°C, pH not specified in the publication)
Localisation: microsome
Names used: 4,4-dimethylsterol-oxidase

Blosser, S.; Merriman, B.; Grahl, N.; Chung, D.; Cramer, R. Two C4-sterol methyl oxidases (Erg25) catalyse ergosterol intermediate demethylation and impact environmental stress adaptation in Aspergillus fumigatus (2014), Microbiology, 160, 2492-2506 .
Organisms: Aspergillus fumigatus, Aspergillus fumigatus CEA17
Substrates and products: 4-methyl fecosterol + 6 ferricytochrome b5 + 3 O2 + 6 H+ -> 4,4-dimethyl fecosterol + 6 ferrocytochrome b5 + 4 H2O (i.e. 4,24-dimethyl-cholesta-8,24(28)-dien-3beta-ol) [Aspergillus fumigatus, Aspergillus fumigatus CEA17]; parkeol + 6 ferricytochrome b5 + 3 O2 + 6 H+ -> 9(11)-dehydroergosterol + 6 ferrocytochrome b5 + 4 H2O (i.e. 4,4,14-trimethyl-cholesta-9(11),24-dien-3beta-ol) [Aspergillus fumigatus, Aspergillus fumigatus CEA17]
Metals and ions: Iron (non-heme iron-requiring enzyme) [Aspergillus fumigatus]
Function: malfunction (a erg25A deletion strain displays moderate susceptibility to hypoxia and the endoplasmic reticulum stress-inducing agent dithiothreitol, but is not required for virulence in murine or insect models of invasive aspergillosis) [Aspergillus fumigatus]; physiological function (isoform Erg25A is not required for virulence of Aspergillus fumigatus) [Aspergillus fumigatus]
Names used: C4-sterol methyl oxidase [Aspergillus fumigatus]; Erg25A (isoform) [Aspergillus fumigatus]; Erg25B (isoform) [Aspergillus fumigatus]; SMO [Aspergillus fumigatus]

Singh, A.; Jindal, S.; Longchar, B.; Khan, F.; Gupta, V. Overexpression of Artemisia annua sterol C-4 methyl oxidase gene, AaSMO1, enhances total sterols and improves tolerance to dehydration stress in tobacco (2015), Plant Cell Tissue Organ Cult., 121, 167-181 .
Organisms: Artemisia annua
Protein: A0A0A6YZ36 (variant CIM-Arogya)
Natural substrates and products: 24-methylidenecycloartanol + 6 ferrocytochrome b5 + 3 O2 + 6 H+; comment, then products: overall reaction 3beta-hydroxy-4beta,14alpha-dimethyl-9beta,19-cyclo-5alpha-ergost-24(241)-ene-4alpha-carboxylate + 6 ferricytochrome b5 + 4 H2O
Substrates and products: 24-methylidenecycloartanol + 6 ferrocytochrome b5 + 3 O2 + 6 H+ overall reaction; products: 3beta-hydroxy-4beta,14alpha-dimethyl-9beta,19-cyclo-5alpha-ergost-24(241)-ene-4alpha-carboxylate + 6 ferricytochrome b5 + 4 H2O
Cofactors: cytochrome b5
Function: physiological function enzyme overexpression enhances total sterols and improves tolerance to osmotic/dehydration stress in transgenic tobacco plants
Expression: enzyme expression significantly gets down-regulated (up to about 5fold) under salinity conditions with 400 mM NaCl. The enzyme expression is clearly down-regulated after 3 h treatment with 150 mg/ml chitosan or after 6 h treatment with 0.3 mM methyl jasmonate or after 1.5 h treatment with 1 mM salicylic acid or after 1.5 h treatment with 1 mM trans-cinnamic acid (down-regulated); transcript levels of the enzyme are consistently increased upon 0.01 mM abscisic acid or 0.1 mM gibberellic acid treatment and induced to more than 2fold relative to the control seedlings. Osmotic/dehydration stress with 400 mM mannitol markedly induces the transcript levels during 6-9 h of treatment and decreases then after (up-regulated)
Localisation: endoplasmic reticulum
Subunits: x * 35440, calculated from amino acid sequence
pI: calculated from amino acid sequence 7.8
Cloning: expressed in Nicotiana tabacum cultivar Xanthi leaves
Names used: SMO1; sterol C-4 methyl oxidase; sterol-4alpha-methyl-oxidase